Subunit: CYP17A1
Organism: Homo sapiens

Complexes listed under this subunit:
Androstenedione_byCYP17A1: CYP17A1 x4 [CellChatDB, CellPhoneDB, PDB; PDB:6cir, PDB:3ruk, PDB:8fda, PDB:4nkv, PDB:6ww0, PDB:6chi, PDB:5irq, PDB:3swz]